Glycolipid transfer protein domain-containing protein 2 (gene GLTPD2, UniProt A6NH11, HMDBP11441, locus 17p13.2)

Organism: Homo sapiens
General function: Involved in glycolipid transporter activity
Domains: GLTP (PF08718)

Associated metabolites
Cer(d18:1/12:0); Cer(d18:1/18:1(9Z)); Cer(d18:1/16:0); Cer(d18:1/18:0); Cer(d18:1/20:0); Cer(d18:1/22:0); Cer(d18:1/24:1(15Z)); Cer(d18:1/26:0); Cer(d18:1/24:0); Cer(d18:1/25:0); Cer(t18:0/16:0); Cer(d18:1/23:0); Cer(d18:0/12:0); Cer(d18:0/14:0); Cer(d18:0/16:0); Cer(d18:0/18:0); Cer(d18:0/18:1(11Z)); Cer(d18:0/18:1(9Z)); Cer(d18:0/20:0); Cer(d18:0/22:0); Cer(d18:0/22:1(13Z)); Cer(d18:0/23:0); Cer(d18:0/24:0); Cer(d18:0/24:1(15Z)); Cer(d18:0/25:0); Cer(d18:0/26:0); Cer(d18:0/26:1(17Z)); Cer(d18:1/14:0); Cer(d18:1/18:1(11Z)); Cer(d18:1/22:1(13Z)); Sphingosine; Sphingosine 1-phosphate; Glucosylsphingosine; Galactosylsphingosine; Phytosphingosine; Phytosphingosine-1-P; Sphinganine; Sphinganine 1-phosphate; 3-Dehydrosphinganine; 3-O-Sulfogalactosylceramide (d18:1/24:0); Galabiosylceramide (d18:1/9Z-18:1); Galabiosylceramide (d18:1/16:0); Galabiosylceramide (d18:1/18:0); Galabiosylceramide (d18:1/20:0); Galabiosylceramide (d18:1/22:0); Galabiosylceramide (d18:1/24:1(15Z)); Galabiosylceramide (d18:1/26:1(17Z)); Galabiosylceramide (d18:1/26:0); Galabiosylceramide (d18:1/24:0); Galabiosylceramide (d18:1/25:0); LacCer(d18:1/12:0); LacCer(d18:1/24:1(15Z)); LacCer(d18:1/26:1(17Z)); LacCer(d18:1/26:0); LacCer(d18:1/25:0); Trihexosylceramide (d18:1/12:0); Trihexosylceramide (d18:1/9Z-18:1); Trihexosylceramide (d18:1/16:0); Trihexosylceramide (d18:1/18:0); Trihexosylceramide (d18:1/20:0); Trihexosylceramide (d18:1/22:0); Trihexosylceramide (d18:1/24:1(15Z)); Trihexosylceramide (d18:1/26:1(17Z)); Trihexosylceramide (d18:1/24:0); Trihexosylceramide (d18:1/25:0); Tetrahexosylceramide (d18:1/12:0); Tetrahexosylceramide (d18:1/9Z-18:1); Tetrahexosylceramide (d18:1/16:0); Tetrahexosylceramide (d18:1/18:0); Tetrahexosylceramide (d18:1/20:0); Tetrahexosylceramide (d18:1/22:0); Tetrahexosylceramide (d18:1/24:1(15Z)); Tetrahexosylceramide (d18:1/26:1(17Z)); Tetrahexosylceramide (d18:1/26:0); Tetrahexosylceramide (d18:1/24:0); Tetrahexosylceramide (d18:1/25:0); GlcCer(d18:1/12:0); GlcCer(d18:1/9Z-18:1); GlcCer(d18:1/16:0); GlcCer(d18:1/18:0); GlcCer(d18:1/20:0); GlcCer(d18:1/22:0); GlcCer(d18:1/24:1(15Z)); GlcCer(d18:1/26:1(17Z)); GlcCer(d18:1/26:0); GlcCer(d18:1/24:0); GlcCer(d18:1/25:0); LacCer(d18:1/16:0); Dihydroceramide; Galactosylceramide (d18:1/16:0); Galactosylceramide (d18:1/18:0); Galactosylceramide (d18:1/20:0); Galactosylceramide (d18:1/22:0); Galactosylceramide (d18:1/24:1(15Z)); Galactosylceramide (d18:1/26:1(17Z)); Galactosylceramide (d18:1/18:1(9Z)); LacCer(d18:1/18:0); Lactosyceramide (d18:1/18:1(9Z)); LacCer(d18:1/22:0); LacCer(d18:1/24:0); Inositol-P-ceramide; Mannosyl-diinositol-phosphorylceramide; Mannosyl-inositol-phosphorylceramide; 3-O-Sulfogalactosylceramide (d18:1/12:0); 3-O-Sulfogalactosylceramide (d18:1/14:0); 3-O-Sulfogalactosylceramide (d18:1/16:0); 3-O-Sulfogalactosylceramide (d18:1/18:0); 3-O-Sulfogalactosylceramide (d18:1/20:0); 3-O-Sulfogalactosylceramide (d18:1/22:0); 3-O-Sulfogalactosylceramide (d18:1/18:1(9Z)); 3-O-Sulfogalactosylceramide (d18:1/24:1(15Z)); 3-O-Sulfogalactosylceramide (d18:1/26:1(17Z)); Galactosylceramide (d18:1/12:0); Galactosylceramide (d18:1/14:0); SM(d18:1/18:0); SM(d18:0/16:0); SM(d18:1/16:0); SM(d16:1/24:1(15Z)); SM(d17:1/24:0); SM(d17:1/24:1(15Z)); SM(d18:1/24:0); SM(d18:1/26:0); SM(d19:1/24:1(15Z)); SM(d18:0/12:0); SM(d18:0/14:0); SM(d18:0/18:0); SM(d18:0/18:1(11Z)); SM(d18:0/18:1(9Z)); SM(d18:0/20:0); SM(d18:0/22:0); SM(d18:0/22:1(13Z)); SM(d18:0/23:0); SM(d18:0/24:0); SM(d18:0/24:1(15Z)); SM(d18:1/12:0); SM(d18:1/14:0); SM(d18:1/18:1(11Z)); SM(d18:1/18:1(9Z)); SM(d18:1/20:0); SM(d18:1/22:0); SM(d18:1/22:1(13Z)); SM(d18:1/23:0); SM(d18:1/24:1(15Z)); N-Glycoloylganglioside GM2; N-Glycoloylganglioside GM1; Ganglioside GM3 (d18:1/12:0); Ganglioside GM3 (d18:1/9Z-18:1); Ganglioside GM3 (d18:1/16:0); Ganglioside GM3 (d18:1/18:0); Ganglioside GM3 (d18:1/20:0); Ganglioside GM3 (d18:1/22:0); Ganglioside GM3 (d18:1/24:1(15Z)); Ganglioside GM3 (d18:1/26:1(17Z))); Ganglioside GM3 (d18:1/26:0); Ganglioside GM3 (d18:1/24:0); Ganglioside GM3 (d18:1/25:0); Ganglioside GM1 (18:1/12:0); Ganglioside GM1 (18:1/9Z-18:1); Ganglioside GM1 (18:1/16:0); Ganglioside GM1 (18:1/18:0); Ganglioside GM1 (18:1/20:0); Ganglioside GM1 (18:1/22:0); Ganglioside GM1 (d18:1/24:1(15Z)); Ganglioside GM1 (d18:1/26:1(17Z))); Ganglioside GM1 (d18:1/26:0); Ganglioside GM1 (d18:1/24:0); Ganglioside GM1 (d18:1/25:0); Ganglioside GM2 (d18:1/12:0); Ganglioside GM2 (d18:1/9Z-18:1); Ganglioside GM2 (d18:1/16:0); Ganglioside GM2 (d18:1/18:0); Ganglioside GM2 (d18:1/20:0); Ganglioside GM2 (d18:1/22:0); Ganglioside GM2 (d18:1/24:1(15Z)); Ganglioside GM2 (d18:1/26:1(17Z)); Ganglioside GM2 (d18:1/26:0); Ganglioside GM2 (d18:1/24:0); Ganglioside GM2 (d18:1/25:0); Ganglioside GM1 (d18:0/12:0); Ganglioside GM1 (d18:0/14:0); Ganglioside GM1 (d18:0/16:0); Ganglioside GM1 (d18:0/18:0); Ganglioside GM1 (d18:0/18:1(11Z)); Ganglioside GM1 (d18:0/18:1(9Z)); Ganglioside GM1 (d18:0/20:0); Ganglioside GM1 (d18:0/22:0); Ganglioside GM1 (d18:0/22:1(13Z)); Ganglioside GM1 (d18:0/23:0); Ganglioside GM1 (d18:0/24:0); Ganglioside GM1 (d18:0/24:1(15Z)); Ganglioside GM1 (d18:0/25:0); Ganglioside GM1 (d18:0/26:0); Ganglioside GM1 (d18:0/26:1(17Z)); Ganglioside GM1 (d18:1/14:0); Ganglioside GM1 (d18:1/18:1(11Z)); Ganglioside GM1 (d18:1/22:1(13Z)); Ganglioside GM1 (d18:1/23:0); Ganglioside GM2 (d18:0/12:0); Ganglioside GM2 (d18:0/14:0); Ganglioside GM2 (d18:0/16:0); Ganglioside GM2 (d18:0/18:0); Ganglioside GM2 (d18:0/18:1(11Z)); Ganglioside GM2 (d18:0/18:1(9Z)); Ganglioside GM2 (d18:0/20:0); Ganglioside GM2 (d18:0/22:0); Ganglioside GM2 (d18:0/22:1(13Z)); Ganglioside GM2 (d18:0/23:0); Ganglioside GM2 (d18:0/24:0); Ganglioside GM2 (d18:0/24:1(15Z)); Ganglioside GM2 (d18:0/25:0); Ganglioside GM2 (d18:0/26:0); Ganglioside GM2 (d18:0/26:1(17Z)); Ganglioside GM2 (d18:1/14:0); Ganglioside GM2 (d18:1/18:1(11Z)); Ganglioside GM2 (d18:1/22:1(13Z)); Ganglioside GM2 (d18:1/23:0); Ganglioside GM3 (d18:0/12:0); Ganglioside GM3 (d18:0/14:0); Ganglioside GM3 (d18:0/16:0); Ganglioside GM3 (d18:0/18:0); Ganglioside GM3 (d18:0/18:1(11Z)); Ganglioside GM3 (d18:0/18:1(9Z)); Ganglioside GM3 (d18:0/20:0); Ganglioside GM3 (d18:0/22:0); Ganglioside GM3 (d18:0/22:1(13Z)); Ganglioside GM3 (d18:0/23:0); Ganglioside GM3 (d18:0/24:0); Ganglioside GM3 (d18:0/24:1(15Z)); Ganglioside GM3 (d18:0/25:0); Ganglioside GM3 (d18:0/26:0); Ganglioside GM3 (d18:0/26:1(17Z)); Ganglioside GM3 (d18:1/14:0); Ganglioside GM3 (d18:1/18:1(11Z)); Ganglioside GM3 (d18:1/22:1(13Z)); Ganglioside GM3 (d18:1/23:0); Ganglioside GT1b (d18:0/12:0); Ganglioside GT1b (d18:0/14:0); Ganglioside GT1b (d18:0/16:0); Ganglioside GT1b (d18:0/18:0); Ganglioside GT1b (d18:0/18:1(11Z)); Ganglioside GT1b (d18:0/18:1(9Z)); Ganglioside GT1b (d18:0/20:0); Ganglioside GT1b (d18:0/22:0); Ganglioside GT1b (d18:0/22:1(13Z)); Ganglioside GT1b (d18:0/23:0); Ganglioside GT1b (d18:0/24:0); Ganglioside GT1b (d18:0/24:1(15Z)); Ganglioside GT1b (d18:0/25:0); Ganglioside GT1b (d18:0/26:0); Ganglioside GT1b (d18:0/26:1(17Z)); Ganglioside GT1b (d18:1/12:0); Ganglioside GT1b (d18:1/14:0); Ganglioside GT1b (d18:1/16:0); Ganglioside GT1b (d18:1/18:0); Ganglioside GT1b (d18:1/18:1(11Z)); Ganglioside GT1b (d18:1/18:1(9Z)); Ganglioside GT1b (d18:1/20:0); Ganglioside GT1b (d18:1/22:0); Ganglioside GT1b (d18:1/22:1(13Z)); Ganglioside GT1b (d18:1/23:0); Ganglioside GT1b (d18:1/24:0); Ganglioside GT1b (d18:1/24:1(15Z)); Ganglioside GT1b (d18:1/25:0); Ganglioside GT1b (d18:1/26:0); Ganglioside GT1b (d18:1/26:1(17Z)); Ganglioside GT1c (d18:0/12:0); Ganglioside GT1c (d18:0/14:0); Ganglioside GT1c (d18:0/16:0); Ganglioside GT1c (d18:0/18:0); Ganglioside GT1c (d18:0/18:1(11Z)); Ganglioside GT1c (d18:0/18:1(9Z)); Ganglioside GT1c (d18:0/20:0); Ganglioside GT1c (d18:0/22:0); Ganglioside GT1c (d18:0/22:1(13Z)); Ganglioside GT1c (d18:0/23:0); Ganglioside GT1c (d18:0/24:0); Ganglioside GT1c (d18:0/24:1(15Z)); Ganglioside GT1c (d18:0/25:0); Ganglioside GT1c (d18:0/26:0); Ganglioside GT1c (d18:0/26:1(17Z)); Ganglioside GT1c (d18:1/12:0); Ganglioside GT1c (d18:1/14:0); Ganglioside GT1c (d18:1/16:0); Ganglioside GT1c (d18:1/18:0); Ganglioside GT1c (d18:1/18:1(11Z)); Ganglioside GT1c (d18:1/18:1(9Z)); Ganglioside GT1c (d18:1/20:0); Ganglioside GT1c (d18:1/22:0); Ganglioside GT1c (d18:1/22:1(13Z)); Ganglioside GT1c (d18:1/23:0); Ganglioside GT1c (d18:1/24:0); Ganglioside GT1c (d18:1/24:1(15Z)); Ganglioside GT1c (d18:1/25:0); Ganglioside GT1c (d18:1/26:0); Ganglioside GT1c (d18:1/26:1(17Z)); Ganglioside GT2 (d18:0/12:0); Ganglioside GT2 (d18:0/14:0); Ganglioside GT2 (d18:0/16:0); Ganglioside GT2 (d18:0/18:0); Ganglioside GT2 (d18:0/18:1(11Z)); Ganglioside GT2 (d18:0/18:1(9Z)); Ganglioside GT2 (d18:0/20:0); Ganglioside GT2 (d18:0/22:0); Ganglioside GT2 (d18:0/22:1(13Z)); Ganglioside GT2 (d18:0/23:0); Ganglioside GT2 (d18:0/24:0); Ganglioside GT2 (d18:0/24:1(15Z)); Ganglioside GT2 (d18:0/25:0); Ganglioside GT2 (d18:0/26:0); Ganglioside GT2 (d18:0/26:1(17Z)); Ganglioside GT2 (d18:1/12:0); Ganglioside GT2 (d18:1/14:0); Ganglioside GT2 (d18:1/16:0); Ganglioside GT2 (d18:1/18:0); Ganglioside GT2 (d18:1/18:1(11Z)); Ganglioside GT2 (d18:1/18:1(9Z)); Ganglioside GT2 (d18:1/20:0); Ganglioside GT2 (d18:1/22:0); Ganglioside GT2 (d18:1/22:1(13Z)); Ganglioside GT2 (d18:1/23:0); Ganglioside GT2 (d18:1/24:0); Ganglioside GT2 (d18:1/24:1(15Z)); Ganglioside GT2 (d18:1/25:0); Ganglioside GT2 (d18:1/26:0); Ganglioside GT2 (d18:1/26:1(17Z)); Ganglioside GT3 (d18:0/12:0); Ganglioside GT3 (d18:0/14:0); Ganglioside GT3 (d18:0/16:0); Ganglioside GT3 (d18:0/18:0); Ganglioside GT3 (d18:0/18:1(11Z)); Ganglioside GT3 (d18:0/18:1(9Z)); Ganglioside GT3 (d18:0/20:0); Ganglioside GT3 (d18:0/22:0); Ganglioside GT3 (d18:0/22:1(13Z)); Ganglioside GT3 (d18:0/23:0); Ganglioside GT3 (d18:0/24:0); Ganglioside GT3 (d18:0/24:1(15Z)); Ganglioside GT3 (d18:0/25:0); Ganglioside GT3 (d18:0/26:0); Ganglioside GT3 (d18:0/26:1(17Z)); Ganglioside GT3 (d18:1/12:0); Ganglioside GT3 (d18:1/14:0); Ganglioside GT3 (d18:1/16:0); Ganglioside GT3 (d18:1/18:0); Ganglioside GT3 (d18:1/18:1(11Z)); Ganglioside GT3 (d18:1/18:1(9Z)); Ganglioside GT3 (d18:1/20:0); Ganglioside GT3 (d18:1/22:0); Ganglioside GT3 (d18:1/22:1(13Z)); Ganglioside GT3 (d18:1/23:0); Ganglioside GT3 (d18:1/24:0); Ganglioside GT3 (d18:1/24:1(15Z)); Ganglioside GT3 (d18:1/25:0); Ganglioside GT3 (d18:1/26:0); Ganglioside GT3 (d18:1/26:1(17Z)); Ganglioside GD3 (d18:1/12:0); Ganglioside GD3 (d18:1/9Z-18:1); Ganglioside GD3 (d18:1/16:0); Ganglioside GD3 (d18:1/18:0); Ganglioside GD3 (d18:1/20:0); Ganglioside GD3 (d18:1/22:0); Ganglioside GD3 (d18:1/24:1(15Z)); Ganglioside GD3 (d18:1/26:1(17Z)); Ganglioside GD3 (d18:1/26:0); Ganglioside GD3 (d18:1/24:0); Ganglioside GD3 (d18:1/25:0); Ganglioside GD2 (d18:1/12:0); Ganglioside GD2 (d18:1/9Z-18:1); Ganglioside GD2 (d18:1/16:0); Ganglioside GD2 (d18:1/18:0); Ganglioside GD2 (d18:1/20:0); Ganglioside GD2 (d18:1/22:0); Ganglioside GD2 (d18:1/24:1(15Z)); Ganglioside GD2 (d18:1/26:1(15Z)); Ganglioside GD2 (d18:1/26:0); Ganglioside GD2 (d18:1/24:0); Ganglioside GD2 (d18:1/25:0); Ganglioside GD1a (d18:0/12:0); Ganglioside GD1a (d18:0/14:0); Ganglioside GD1a (d18:0/16:0); Ganglioside GD1a (d18:0/18:0); Ganglioside GD1a (d18:0/18:1(11Z)); Ganglioside GD1a (d18:0/18:1(9Z)); Ganglioside GD1a (d18:0/20:0); Ganglioside GD1a (d18:0/22:0); Ganglioside GD1a (d18:0/22:1(13Z)); Ganglioside GD1a (d18:0/23:0); Ganglioside GD1a (d18:0/24:0); Ganglioside GD1a (d18:0/24:1(15Z)); Ganglioside GD1a (d18:0/25:0); Ganglioside GD1a (d18:0/26:0); Ganglioside GD1a (d18:0/26:1(17Z)); Ganglioside GD1a (d18:1/12:0); Ganglioside GD1a (d18:1/14:0); Ganglioside GD1a (d18:1/16:0); Ganglioside GD1a (d18:1/18:0); Ganglioside GD1a (d18:1/18:1(11Z)); Ganglioside GD1a (d18:1/18:1(9Z)); Ganglioside GD1a (d18:1/20:0); Ganglioside GD1a (d18:1/22:0); Ganglioside GD1a (d18:1/22:1(13Z)); Ganglioside GD1a (d18:1/23:0); Ganglioside GD1a (d18:1/24:0); Ganglioside GD1a (d18:1/24:1(15Z)); Ganglioside GD1a (d18:1/25:0); Ganglioside GD1a (d18:1/26:0); Ganglioside GD1a (d18:1/26:1(17Z)); Ganglioside GD1b (d18:0/12:0); Ganglioside GD1b (d18:0/14:0); Ganglioside GD1b (d18:0/16:0); Ganglioside GD1b (d18:0/18:0); Ganglioside GD1b (d18:0/18:1(11Z)); Ganglioside GD1b (d18:0/18:1(9Z)); Ganglioside GD1b (d18:0/20:0); Ganglioside GD1b (d18:0/22:0); Ganglioside GD1b (d18:0/22:1(13Z)); Ganglioside GD1b (d18:0/23:0); Ganglioside GD1b (d18:0/24:0); Ganglioside GD1b (d18:0/24:1(15Z)); Ganglioside GD1b (d18:0/25:0); Ganglioside GD1b (d18:0/26:0); Ganglioside GD1b (d18:0/26:1(17Z)); Ganglioside GD1b (d18:1/12:0); Ganglioside GD1b (d18:1/14:0); Ganglioside GD1b (d18:1/16:0); Ganglioside GD1b (d18:1/18:0); Ganglioside GD1b (d18:1/18:1(11Z)); Ganglioside GD1b (d18:1/18:1(9Z)); Ganglioside GD1b (d18:1/20:0); Ganglioside GD1b (d18:1/22:0); Ganglioside GD1b (d18:1/22:1(13Z)); Ganglioside GD1b (d18:1/23:0); Ganglioside GD1b (d18:1/24:0); Ganglioside GD1b (d18:1/24:1(15Z)); Ganglioside GD1b (d18:1/25:0); Ganglioside GD1b (d18:1/26:0); Ganglioside GD1b (d18:1/26:1(17Z)); Ganglioside GD2 (d18:0/12:0); Ganglioside GD2 (d18:0/14:0); Ganglioside GD2 (d18:0/16:0); Ganglioside GD2 (d18:0/18:0); Ganglioside GD2 (d18:0/18:1(11Z)); Ganglioside GD2 (d18:0/18:1(9Z)); Ganglioside GD2 (d18:0/20:0); Ganglioside GD2 (d18:0/22:0); Ganglioside GD2 (d18:0/22:1(13Z)); Ganglioside GD2 (d18:0/23:0); Ganglioside GD2 (d18:0/24:0); Ganglioside GD2 (d18:0/24:1(15Z)); Ganglioside GD2 (d18:0/25:0); Ganglioside GD2 (d18:0/26:0); Ganglioside GD2 (d18:0/26:1(17Z)); Ganglioside GD2 (d18:1/14:0); Ganglioside GD2 (d18:1/18:1(11Z)); Ganglioside GD2 (d18:1/22:1(13Z)); Ganglioside GD2 (d18:1/23:0); Ganglioside GD3 (d18:0/12:0); Ganglioside GD3 (d18:0/14:0); Ganglioside GD3 (d18:0/16:0); Ganglioside GD3 (d18:0/18:0); Ganglioside GD3 (d18:0/18:1(11Z)); Ganglioside GD3 (d18:0/18:1(9Z)); Ganglioside GD3 (d18:0/20:0); Ganglioside GD3 (d18:0/22:0); Ganglioside GD3 (d18:0/22:1(13Z)); Ganglioside GD3 (d18:0/23:0); Ganglioside GD3 (d18:0/24:0); Ganglioside GD3 (d18:0/24:1(15Z)); Ganglioside GD3 (d18:0/25:0); Ganglioside GD3 (d18:0/26:0); Ganglioside GD3 (d18:0/26:1(17Z)); Ganglioside GD3 (d18:1/14:0); Ganglioside GD3 (d18:1/18:1(11Z)); Ganglioside GD3 (d18:1/22:1(13Z)); Ganglioside GD3 (d18:1/23:0); Ganglioside GQ1c (d18:0/12:0); Ganglioside GQ1c (d18:0/14:0); Ganglioside GQ1c (d18:0/16:0); Ganglioside GQ1c (d18:0/18:0); Ganglioside GQ1c (d18:0/18:1(11Z)); Ganglioside GQ1c (d18:0/18:1(9Z)); Ganglioside GQ1c (d18:0/20:0); Ganglioside GQ1c (d18:0/22:0); Ganglioside GQ1c (d18:0/22:1(13Z)); Ganglioside GQ1c (d18:0/23:0); Ganglioside GQ1c (d18:0/24:0); Ganglioside GQ1c (d18:0/24:1(15Z)); Ganglioside GQ1c (d18:0/25:0); Ganglioside GQ1c (d18:0/26:0); Ganglioside GQ1c (d18:0/26:1(17Z)); Ganglioside GQ1c (d18:1/12:0); Ganglioside GQ1c (d18:1/14:0); Ganglioside GQ1c (d18:1/16:0); Ganglioside GQ1c (d18:1/18:0); Ganglioside GQ1c (d18:1/18:1(11Z)); Ganglioside GQ1c (d18:1/18:1(9Z)); Ganglioside GQ1c (d18:1/20:0); Ganglioside GQ1c (d18:1/22:0); Ganglioside GQ1c (d18:1/22:1(13Z)); Ganglioside GQ1c (d18:1/23:0); Ganglioside GQ1c (d18:1/24:0); Ganglioside GQ1c (d18:1/24:1(15Z)); Ganglioside GQ1c (d18:1/25:0); Ganglioside GQ1c (d18:1/26:0); Ganglioside GQ1c (d18:1/26:1(17Z)); SM(d18:1/26:1(17Z)); SM(d18:0/14:1(9Z)(OH)); SM(d18:0/16:1(9Z)(OH)); SM(d18:0/16:1(9Z)); SM(d18:0/20:2(11Z,14Z)); SM(d18:0/22:1(13Z)(OH)); SM(d18:0/22:2(13Z,16Z)(OH)); SM(d18:0/22:3(10Z,13Z,16Z)); SM(d18:0/24:1(15Z)(OH))

Gene Ontology
Component: cell part; intracellular part; cytoplasm
Function: binding; lipid transporter activity; lipid binding; glycolipid binding; glycolipid transporter activity; substrate-specific transporter activity; transporter activity
Process: glycolipid transport; transport; lipid transport; establishment of localization

References
PMID 19159218, PMID 15489334, PMID 16625196